SO3393 regulon
Shewanella frigidimarina NCIMB 400, RegPrecise 3

Biological process: Drug resistance
Regulator family: TetR
Regulator locus tag: Sfri_1088
Regulog: SO3393 - Shewanellaceae
Regulator type: Transcription factor
Regulation mode: repressor
Size: 2 genes in 2 operons
Method: comparative genomics reconstruction; positions are relative to the first gene's start codon

Regulated operons:
- SO3392. Sites: ACTTGAATGTGCATTCAATT at -62 (score 5.6); TCTTGAATGCATATTCAAGA at -34 (score 7). Genes: SO3392 (Sfri_1089): NADH-dependent flavin oxidoreductase, Oye family.
- SO3393. Sites: TCTTGAATATGCATTCAAGA at -131 (score 7); AATTGAATGCACATTCAAGT at -103 (score 5.6). Genes: SO3393 (Sfri_1088): Transcriptional regulator, TetR family.
